MNXR198427: reaction in the MetaNetX namespace

Reaction: N-[(3R)-8-[(2E)-but-2-enoyl]-6-(5,6-dihydropyridin-2-yl)-2-oxo-4,8-dihydro-3H-1,5-oxathiocin-3-yl]acetamide = coelimycin P1
Mass and charge balanced.
Compounds:
- N-[(3R)-8-[(2E)-but-2-enoyl]-6-(5,6-dihydropyridin-2-yl)-2-oxo-4,8-dihydro-3H-1,5-oxathiocin-3-yl]acetamide (MNXM1372347; metacycM:CPD-19922), C17H20N2O4S, charge 0, SMILES C/C=C/C(=O)C1/C=C(/C2=NCCC=C2)SC[C@H](NC(C)=O)C(=O)O1
- coelimycin P1 (MNXM746765; chebi:142547), C17H20N2O4S, charge 0, SMILES C/C=C/C(=O)/C1=C/C(=C2/C=CCCN2)SC[C@H](NC(C)=O)C(=O)O1

The same reaction in each source database:
- MetaCyc RXN-18629: N-[(3R)-8-[(2E)-but-2-enoyl]-6-(5,6-dihydropyridin-2-yl)-2-oxo-4,8-dihydro-3H-1,5-oxathiocin-3-yl]acetamide <=> coelimycin P1
